# References for The Tricarboxylate Transporter (TTT) Family (TC 2.A.80)

Antoine, R., F. Jacob-Dubuisson, H. Drobecq, E. Willery, S. Lesjean, and C. Locht. (2003). Overrepresentation of a gene family encoding extracytoplasmic solute receptors in Bordetella. J. Bacteriol. 185: 1470-1474.
Ashton, D.M., G.D. Sweet, J.M. Somers, and W.W. Kay. (1980). Citrate transport in Salmonella typhimurium: studies with 2-fluoro-L-erythrocitrate as a substrate. Can. J. Biochem. 58: 797-803.
Brocker, M., S. Schaffer, C. Mack, and M. Bott. (2009). Citrate utilization by Corynebacterium glutamicum is controlled by the CitAB two-component system through positive regulation of the citrate transport genes citH and tctCBA. J. Bacteriol. 191: 3869-3880.
Hosaka, M., N. Kamimura, S. Toribami, K. Mori, D. Kasai, M. Fukuda, and E. Masai. (2013). Novel tripartite aromatic acid transporter essential for terephthalate uptake in Comamonas sp. strain E6. Appl. Environ. Microbiol. 79: 6148-6155.
Ma, Y.F., Y. Zhang, J.Y. Zhang, D.W. Chen, Y. Zhu, H. Zheng, S.Y. Wang, C.Y. Jiang, G.P. Zhao, and S.J. Liu. (2009). The complete genome of Comamonas testosteroni reveals its genetic adaptations to changing environments. Appl. Environ. Microbiol. 75: 6812-6819.
Somers, J.M., G.D. Sweet, and W.W. Kay. (1981). Fluorocitrate resistant tricarboxylate transport mutants of Salmonella typhimurium. Mol. Gen. Genet. 181: 338-345.
Sweet, G.D., C.M. Kay, and W.W. Kay. (1984). Tricarboxylate-binding proteins of Salmonella typhimurium. Purification, crystallization, and physical properties. J. Biol. Chem. 259: 1586-1592.
Sweet, G.D., J.M. Somers, and W.W. Kay. (1979). Purification and properties of a citrate-binding transport component, the C protein of Salmonella typhimurium. Can. J. Biochem. 57: 710-715.
Tam, R. and M.H. Saier, Jr. (1993). Structural, functional, and evolutionary relationships among extracellular solute-binding receptors of bacteria. Microbiol. Revs. 57: 320-346.
Widenhorn, K.A., J.M. Somers, and W.W. Kay. (1988). Expression of the divergent tricarboxylate transport operon (tctI) of Salmonella typhimurium. J. Bacteriol. 170: 3223-3227.
Winnen, B., R.N. Hvorup, and M.H. Saier, Jr. (2003). The tripartite tricarboxylate transporter (TTT) family. Res. Microbiol. 154: 457-465.